Organism: Homo sapiens

Ligands in cell-cell communication lists:
1. WNT1 (Proto-oncogene Wnt-1): listed by Baccin 2019 (via LIANA), CellCall (via LIANA), CellPhoneDB (via LIANA), CellTalkDB, ConnectomeDB2025, EMBRACE (via LIANA), HPMR (via LIANA), LRdb, NicheNet v1, NicheNet v2, OmniPath ligrecextra, Ramilowski 2015, connectomeDB2020, iTALK; secreted ligand; inferred from the human pair; literature supported; stimulation; PMID 14642436, 16116452, 15578921
2. WNT5A (Protein Wnt-5a): listed by CellCall (via LIANA), CellChatDB (via LIANA), CellChatDB v2, CellPhoneDB (via LIANA), CellTalkDB, Cellinker (via LIANA), ConnectomeDB2025, LIANA consensus, LRdb, NicheNet v1, NicheNet v2, OmniPath ligrecextra, Pavlicev 2017, connectomeDB2020; ncWNT signalling; secreted signaling; KEGG: hsa04310; secreted ligand; predicted; stimulation; PMID 24032637, 39174501, 21903638, 17804197, 16273260, 15578921
3. CTHRC1 (Collagen triple helix repeat-containing protein 1): listed by Baccin 2019 (via LIANA), CellTalkDB, Cellinker (via LIANA), ConnectomeDB2025, EMBRACE (via LIANA), LIANA consensus, LRdb, NicheNet v2, OmniPath ligrecextra, Ramilowski 2015, connectomeDB2020, iTALK; secreted ligand; literature supported; PMID 26198319, 32196115, 18606138
4. MYOC (Myocilin): listed by Baccin 2019 (via LIANA), Cellinker (via LIANA), ConnectomeDB2025, EMBRACE (via LIANA), LIANA consensus, LRdb, NicheNet v2, OmniPath ligrecextra, Ramilowski 2015, connectomeDB2020, iTALK; secreted ligand; literature supported; PMID 19188438
5. WNT2 (Protein Wnt-2): listed by CellCall (via LIANA), CellPhoneDB (via LIANA), CellTalkDB, LRdb, NicheNet v1, NicheNet v2, Pavlicev 2017, connectomeDB2020; secreted ligand; predicted; PMID 24032637
6. WNT11 (Protein Wnt-11): listed by CellCall (via LIANA), CellChatDB (via LIANA), CellChatDB v2, LIANA consensus, NicheNet v1, NicheNet v2, OmniPath ligrecextra; ncWNT signalling; secreted signaling; KEGG: hsa04310; predicted; stimulation; PMID 16273260, 15578921
7. WNT3A (Protein Wnt-3a): listed by CellCall (via LIANA), CellTalkDB, ConnectomeDB2025, NicheNet v1, NicheNet v2; predicted; PMID 18212053
8. WNT5B (Protein Wnt-5b): listed by CellCall (via LIANA), CellChatDB (via LIANA), CellChatDB v2, NicheNet v2, OmniPath ligrecextra; ncWNT signalling; secreted signaling; KEGG: hsa04310; stimulation; PMID 16273260, 15578921
9. WNT10A (Protein Wnt-10a): listed by NicheNet v1, NicheNet v2; predicted
10. WNT10B (Protein Wnt-10b): listed by NicheNet v1, NicheNet v2; predicted
11. WNT2B (Protein Wnt-2b): listed by ConnectomeDB2025, NicheNet v2; PMID 39229119
12. WNT3 (Proto-oncogene Wnt-3): listed by NicheNet v1, Pavlicev 2017; predicted
13. WNT4 (Protein Wnt-4): listed by NicheNet v1, NicheNet v2; predicted
14. WNT7B (Protein Wnt-7b): listed by NicheNet v1, NicheNet v2; predicted
15. WNT8A (Protein Wnt-8a): listed by NicheNet v1, NicheNet v2; predicted
16. WNT8B (Protein Wnt-8b): listed by NicheNet v1, NicheNet v2; predicted
17. WNT9A (Protein Wnt-9a): listed by NicheNet v1, NicheNet v2; predicted
18. WNT9B (Protein Wnt-9b): listed by NicheNet v1, NicheNet v2; predicted
19. D-Mannose: listed by MetaLinksDB; metabolite binding; score 608
20. Guanosine diphosphate: listed by MetaLinksDB; metabolite binding; score 900
21. Guanosine triphosphate: listed by MetaLinksDB; metabolite binding; score 900
22. L-Fucose: listed by MetaLinksDB; metabolite binding; score 608
23. Palmitoleic acid: listed by MetaLinksDB; metabolite binding; score 608
24. ROR1 (Inactive tyrosine-protein kinase transmembrane receptor ROR1): listed by OmniPath ligrecextra; stimulation
25. ROR2 (Tyrosine-protein kinase transmembrane receptor ROR2): listed by OmniPath ligrecextra; stimulation
26. RYK (Inactive tyrosine-protein kinase RYK): listed by OmniPath ligrecextra; stimulation
27. Sodium: listed by MetaLinksDB; metabolite binding; score 557
28. Sulfate: listed by MetaLinksDB; metabolite binding; score 499
29. TSKU (Tsukushi): listed by ConnectomeDB2025; inferred from the human pair; PMID 33790026
30. WNT16 (Protein Wnt-16): listed by NicheNet v2
31. WNT6 (Protein Wnt-6): listed by NicheNet v2
32. WNT7A (Protein Wnt-7a): listed by NicheNet v1; predicted

Receptor: FZD3
Protein name: Frizzled-3